SynGO synapse annotation of Synpr
Organism: Rattus norvegicus
Type: Gene Ontology causal activity model
Rationale: Knause et al. raised an antibody against synaptoporin. They isolate different fractions of the brain by subcellular fractionation and observed that synaptoporin is enriched in the purified synaptic vesicle fraction. Also, they performed immunoblot analysis of synaptic vesicles purified by both gradient centrifugation and size-exclusion chromatography and observed that synaptophysin and synaptoporin cofractionate through all steps (Fig. 6).. Experimental description: Synaptic vesicles and different subcellular fractions isolated from rat brain were analyzed by Western blotting using synaptoporin-specific antibodies.

Annotated activities:
1. activity of Synpr [PMID 2206533]
   occurs in: synaptic vesicle membrane (part of brain) [PMID 2206533]

Gene products: Synpr